CACYBP (calcyclin binding protein)
Homo sapiens, PhosphoSitePlus regulatory sites

Protein type: Adaptor/scaffold; Ubiquitin conjugating system
UniProt: Q9HB71

Modified sites with a known effect (2):
- K14 ubiquitylation: QKDLEEVkVLLEKAT | domain Siah-Interact_N | process: apoptosis, induced; autophagy, inhibited | note: on DNA damage | PMID 31213539
- S141 phosphorylation: KPISVEGsSKKVKTD | domain CS | function: intracellular localization | process: apoptosis, altered | PMID 20729913
